Organism: Magnetococcus marinus (strain ATCC BAA-1437 / JCM 17883 / MC-1)

Sub-pathway: (S)-tetrahydrodipicolinate from L-aspartate
Step 3 of 4: 4-hydroxy-tetrahydrodipicolinate synthase, gene dapA (Mmc1_3473), UniProt A0LDB5, EC 4.3.3.7
  L-aspartate 4-semialdehyde + pyruvate = (2S,4S)-4-hydroxy-2,3,4,5-tetrahydrodipicolinate + H2O + H(+) [RHEA:34171]
  Location: Cytoplasm
  Function: Catalyzes the condensation of (S)-aspartate-beta-semialdehyde [(S)-ASA] and pyruvate to 4-hydroxy-tetrahydrodipicolinate (HTPA).
  Evidence for the pathway: by sequence model
Step 4 of 4: 4-hydroxy-tetrahydrodipicolinate reductase, gene dapB (Mmc1_0512), UniProt A0L4Z4, EC 1.17.1.8
  (S)-2,3,4,5-tetrahydrodipicolinate + NAD(+) + H2O = (2S,4S)-4-hydroxy-2,3,4,5-tetrahydrodipicolinate + NADH + H(+) [RHEA:35323]
  (S)-2,3,4,5-tetrahydrodipicolinate + NADP(+) + H2O = (2S,4S)-4-hydroxy-2,3,4,5-tetrahydrodipicolinate + NADPH + H(+) [RHEA:35331]
  Location: Cytoplasm
  Evidence for the pathway: by sequence model

Sub-pathway: LL-2,6-diaminopimelate from (S)-tetrahydrodipicolinate (succinylase route)
Step 3 of 3: Succinyl-diaminopimelate desuccinylase, gene dapE (Mmc1_0046), UniProt A0L3N2, EC 3.5.1.18
  N-succinyl-(2S,6S)-2,6-diaminopimelate + H2O = (2S,6S)-2,6-diaminopimelate + succinate [RHEA:22608]
  Cofactors: Zn(2+), Co(2+)
  Function: Catalyzes the hydrolysis of N-succinyl-L,L-diaminopimelic acid (SDAP), forming succinate and LL-2,6-diaminopimelate (DAP), an intermediate involved in the bacterial biosynthesis of lysine and meso-diaminopimelic acid, an essential component of bacterial cell walls.
  Evidence for the pathway: by sequence model

Sub-pathway: DL-2,6-diaminopimelate from LL-2,6-diaminopimelate
Step 1 of 1: Diaminopimelate epimerase, gene dapF (Mmc1_3739), UniProt A0LE31, EC 5.1.1.7
  (2S,6S)-2,6-diaminopimelate = meso-2,6-diaminopimelate [RHEA:15393]
  Location: Cytoplasm
  Evidence for the pathway: by sequence model

Pathway: L-lysine biosynthesis via DAP pathway (amino-acid biosynthesis) in Magnetococcus marinus (strain ATCC BAA-1437 / JCM 17883 / MC-1).
